Level of organisation: Organ
Organ: eye
Component: process vision trait (VT:0002090), object eye (UBERON:0000970), action functional change
Upstream events: Altered, Photoreceptor patterning; Altered, retinal layer structure; Decreased, Eye size
Downstream events: Decrease, Population growth rate; Increased Mortality
Taxa (evidence): zebrafish (high)
Life stages: Embryo (high), Juvenile (moderate), Larvae (high)
Sex: Unspecific (moderate)

Name: Altered, Visual function
Key event 1643, AOP-Wiki

Part of:
- Inhibition of retinaldehyde dehydrogenase leads to population decline (AOP 297, as key event)
- Thyroperoxidase inhibition leading to altered visual function via altered retinal layer structure (AOP 363, as key event)
- Thyroperoxidase inhibition leading to altered visual function via decreased eye size (AOP 364, as key event)
- Thyroperoxidase inhibition leading to altered visual function via altered photoreceptor patterning (AOP 365, as key event)
- Inhibition of Fyna leading to increased mortality via decreased eye size (Microphthalmos) (AOP 399, as key event)

How it works:
The decrease in visual function can have different aspects, such as loss of chromatic vision, changes in eye movements, differences in sensitivity to light, but also changes in the retinal pigment epithelium (RPE) that may be related to a decrease in visual function (Strauss, 2005). The visual system is highly variable from one species to another, and this variability is a key factor influencing animal behaviour (Corral-López et al., 2017).
Decreases in these visual functions can have a strong impact on behaviour, leading to changes in individual response and abilities in the environment, including, for example, perception of food or avoidance of predators. Variation in the visual system can also influence learning tasks when visual stimuli are used (Corral-López et al., 2017).
Studies have detected visual impairments in fish at different temperatures (Babkiewicz et al., 2020) after treatment with the endocrine disruptor propylthiouracil (Baumann et al 2016 ), after chronic dietary selenomethionine exposure (Raine et al 2016), exposure to PCBs (Zhang et al, 2015) or deiodinase knockdown (Houbrechts et al 2016, Vancamp et al 2018).

How it is measured or detected:
Measurements of visual function can be performed at the level of neuronal activity:
- Electroretinography (Chrispell et al., 2015)
- Analysis of neural activity in the optic tectum can be quantified as the ratio of phosphorylated extracellular signal–regulated kinase (ERK) to total ERK in the optic tectum using immunofluorescent antibodies (Randlett et al., 2015, Dehnert et al., 2019).
- Babkiewicz et al. (2020) used an advanced technique to display an artificial prey on a miniature OLED screen and use functional calcium imaging with light sheet microscopy to visualize a neural response in the optic tectum.
Other measurements are performed at the level of the eyes:
- Opto Kinetic response, OKR (similar protocol for Rat/mice (Segura et al., 2018), fish (Zou et al., 2010) and humans (Kang and Wildsoet, 2016)). The OKR is a visually-mediated assay in which an individual will respond to alternating black and white stripes by exhibiting eye saccades, eye movements without coordinated body movements, in the same direction as rotating stripes. An eye saccade relies on the ability to rapidly move the eye from focusing on one external target to the next in a repeated manner (Magnuson et al., 2020). Optokinetic tracking has a robust performance and does not require training the animal, allowing for the quick assessment (and at earlier ages) of visual features such as visual acuity (VA) and contrast sensitivity (CS)11–14.
Yet other studies use assessment of vision-related behaviours:
- Opto Motor Reponses, OMR. OMR tracks the ability of fish to swim in the direction of a perceived motion when presented with a whole-field stimulus (Neuhauss, 2003), (Gould et al., 2017)).
- Light-dark transition or vision startle response: reaction to change in light intensity (light sensitivity) (Brastrom et al., 2019)
- Black-white preference test (Baumann et al., 2016)
- Diverse Mobility assay including Tracking, touch-evoked escape-response assays, Swirl assays, locomotion assay, swimming activity, phototactic swimming activity assay, induced locomotor response (LLR) (Baumann et al., 2016; Gao et al., 2015; Zhao et al., 2014, Dehnert et al., 2019).

Taxonomic applicability:
Taxonomic applicability: Visual function decrease can be evaluated in a wide range of species including mammals, amphibians, fish and humans. Evaluation of these visual function modifications change according to the species and its environment.
Life-stage applicability: Vision plays a crucial role in the early life stages of most species, as timing of eye development and establishment of functional vision is essential for perception of food or avoidance of predators for example (Carvalho et al., 2002). The first visual responses based on retinal functionality appear around 70 hpf in zebrafish (Schmitt and Dowling 1999). It is plausible to assume that alterations of the eye structure would result in altered visual function across all life stages, but such alterations are most likely to occur during the development of the normal eye structure, which occurs in the embryo-eleutheroembryo phase. Some studies have also shown a decrease in vision related to age (Brastrom et al., 2019; Martínez-Roda et al., 2016; Segura et al., 2018) including on visual acuity, visual fields, colour vision and dark adaptation, are well documented (Hennelly et al, 1998).
Sex applicability: Sex does not seem relevant for most of the visual function decreases observed in different studies. Differences according to the sex of the individuals have however been reported concerning the basic visual capacities (e.g. color perception, contrast sensitivity, visual acuity, motion perception,...) but also concerning the frequency of certain diseases influencing these diminished visual functions, notably in humans (Vanston and Strother, 2017).

References:
Baumann, L., Ros, A., Rehberger, K., Neuhauss, S. C. F., & Segner, H. (2016). Thyroid disruption in zebrafish (Danio rerio) larvae: Different molecular response patterns lead to impaired eye development and visual functions. Aquatic Toxicology, 172, 44–55. https://doi.org/10.1016/j.aquatox.2015.12.015
Babkiewicz, E., Bazała, M., Urban, P., Maszczyk, P., Markowska, M., & Maciej Gliwicz, Z. (2020). The effects of temperature on the proxies of visual detection of Danio rerio larvae: observations from the optic tectum. Biology Open, 9(7). https://doi.org/10.1242/BIO.047779
Brastrom, L.K., Scott, C.A., Dawson, D. V., Slusarski, D.C., 2019. A High-Throughput Assay for Congenital and Age-Related Eye Diseases in Zebrafish. Biomedicines 7, 28. https://doi.org/10.3390/biomedicines7020028
Carvalho, P.S.M., Noltie, D.B., Tillitt, D.E., 2002. Ontogenetic improvement of visual function in the medaka Oryzias latipes based on an optomotor testing system for larval and adult fish. Anim. Behav. 64, 1–10. https://doi.org/10.1006/anbe.2002.3028
Chrispell JD, Rebrik TI, Weiss ER. 2015. Electroretinogram Analysis of the Visual Response in Zebrafish Larvae. Jove-Journal of Visualized Experiments(97).
Corral-López, A., Garate-Olaizola, M., Buechel, S.D., Kolm, N., Kotrschal, A., 2017. On the role of body size, brain size, and eye size in visual acuity. Behav. Ecol. Sociobiol. 71. https://doi.org/10.1007/s00265-017-2408-z
Dehnert GK, Karasov WH, Wolman MA. 2019. 2,4-Dichlorophenoxyacetic acid containing herbicide impairs essential visually guided behaviors of larval fish. Aquatic Toxicology 209:1-12.
Gao, D., Wu, M., Wang, C., Wang, Y., Zuo, Z., 2015. Chronic exposure to low benzo[a]pyrene level causes neurodegenerative disease-like syndromes in zebrafish (Danio rerio). Aquat. Toxicol.
Gould, C. J., Wiegand, J. L., & Connaughton, V. P. (2017). Acute developmental exposure to 4-hydroxyandrostenedione has a long-term effect on visually-guided behaviors. Neurotoxicology and Teratology, 64, 45–49. https://doi.org/10.1016/j.ntt.2017.10.003
Hennelly, M. L., Barbur, J. L., Edgar, D. F., & Woodward, E. G. (1998). The effect of age on the light scattering characteristics of the eye. Ophthalmic and Physiological Optics, 18(2), 197–203. https://doi.org/10.1046/j.1475-1313.1998.00333.x
Houbrechts, A. M., Vergauwen, L., Bagci, E., Van houcke, J., Heijlen, M., Kulemeka, B., Hyde, D. R., Knapen, D., & Darras, V. M. (2016). Deiodinase knockdown affects zebrafish eye development at the level of gene expression, morphology and function. Molecular and Cellular Endocrinology, 424, 81–93. https://doi.org/10.1016/j.mce.2016.01.018
Kang, P., & Wildsoet, C. F. (2016). Acute and short-term changes in visual function with multifocal soft contact lens wear in young adults. Contact Lens and Anterior Eye, 39(2), 133–140. https://doi.org/10.1016/j.clae.2015.09.004
Magnuson, J., Bautista, N., Lucero, J., Lund, A., Xu, E. G., Schlenk, D., Burggren, W., & Roberts, A. P. (2020). Exposure to crude oil induces retinal apoptosis and impairs visual function in fish. Environmental Science & Technology. https://doi.org/10.1021/acs.est.9b07658
Martínez-Roda, J. A., Vilaseca, M., Ondategui, J. C., Aguirre, M., & Pujol, J. (2016). Effects of aging on optical quality and visual function. Clinical and Experimental Optometry, 99(6), 518–525. https://doi.org/10.1111/cxo.12369
Neuhauss, S. C. F. (2003). Behavioral genetic approaches to visual system development and function in zebrafish. Journal of Neurobiology, 54(1), 148–160. https://doi.org/10.1002/neu.10165
Raine, J. C., Lallemand, L., Pettem, C. M., & Janz, D. M. (2016). Effects of Chronic Dietary Selenomethionine Exposure on the Visual System of Adult and F1 Generation Zebrafish (Danio rerio). Bulletin of Environmental Contamination and Toxicology, 97(3), 331–336. https://doi.org/10.1007/s00128-016-1849-9
Randlett O, Wee CL, Naumann EA, Nnaemeka O, Schoppik D, Fitzgerald JE, Portugues R, Lacoste AMB, Riegler C, Engert F et al. . 2015. Whole-brain activity mapping onto a zebrafish brain atlas. Nature Methods 12(11):1039-1046.
Schmitt, E. A., & Dowling, J. E. (1994). Early‐eye morphogenesis in the zebrafish, Brachydanio rerio. Journal of Comparative Neurology, 344(4), 532–542. https://doi.org/10.1002/cne.903440404
Segura, F., Arines, J., Sánchez-Cano, A., Perdices, L., Orduna-Hospital, E., Fuentes-Broto, L., & Pinilla, I. (2018). Development of optokinetic tracking software for objective evaluation of visual function in rodents. Scientific Reports, 8(1), 1–11. https://doi.org/10.1038/s41598-018-28394-x
Strauss, O. (2005). The retinal pigment epithelium in visual function. Physiological Reviews, 85(3), 845–881.https://doi.org/10.1152/physrev.00021.2004
Vancamp, P., Bourgeois, N. M. A., Houbrechts, A. M., & Darras, V. M. (2019). Knockdown of the thyroid hormone transporter MCT8 in chicken retinal precursor cells hampers early retinal development and results in a shift towards more UV/blue cones at the expense of green/red cones. Experimental Eye Research,178(September 2018), 135–147. https://doi.org/10.1016/j.exer.2018.09.018
Zhang, X., Hong, Q., Yang, L., Zhang, M., Guo, X., Chi, X., & Tong, M. (2015). PCB1254 exposure contributes to the abnormalities of optomotor responses and influence of the photoreceptor cell development in zebrafish larvae. Ecotoxicology and Environmental Safety, 118, 133–138. https://doi.org/10.1016/j.ecoenv.2015.04.026
Zhao, J., Xu, T., & Yin, D. Q. (2014). Locomotor activity changes on zebrafish larvae with different 2,2’,4,4’-tetrabromodiphenyl ether (PBDE-47) embryonic exposure modes. Chemosphere, 94, 53–61. https://doi.org/10.1016/j.chemosphere.2013.09.010
Zou, S. Q., Yin, W., Zhang, M. J., Hu, C. R., Huang, Y. bin, & Hu, B. (2010). Using the optokinetic response to study visual function of zebrafish. Journal of Visualized Experiments, 36, 5–8. https://doi.org/10.3791/1742